Curated lipid reactions of one Rattus norvegicus enzyme (SwissLipids):

1. 1 Prostaglandin E2 (GO:0005622: intracellular) => 1 Prostaglandin E2 (GO:0005615: extracellular space) (RHEA:50985)

Together, these records describe Slco2a1 (Solute carrier organic anion transporter family member 2A1, Q00910), Rattus norvegicus.